Nxf7 (MGI:MGI:2159343)
Organism: Mus musculus
Type: Gene Ontology causal activity model

Annotated activities:
- Nxf7 has RNA binding [PMID 11566096]
- Nxf7 has mRNA binding [PMID 15820316]
Other statements:
- Nxf7 (located in cytoplasm) [PMID 15820316]